Pathway figure: Diagrammatic representation of the signaling in abiotic stress and microtubule responses
Paper: Hypothesis: NDL proteins function in stress responses by regulating microtubule organization. Nisha Khatri, et al. Front Plant Sci. 2015;6:947. PMC4628123, F1
Candidate Homo sapiens genes, from OCR of the figure and alias matching: TUBB4A, TUBB4B, TUBG2, TUBB2B, TUBD1, SOS2, SOS1, TUBB3, TUBA1C, TUBA3D, TUBB, TUBA3C, TUBE1, NDRG1, TUBA8, TUBAL3, TUBA1B, TUBG1, TUBA1A, TUBA4A, TUBA3E, TUBB6, TUBB2A, TUBB1

Caption: Diagrammatic representation of the signaling in abiotic stress and microtubule responses. (A) N-MYC DOWNREGULATED GENE (NDRG1) knock-down human mammary epithelial cells (hNMECs) shows decrease in tubulin acetylation as compared to cells having wild type levels of NDRG1(). (B) Abiotic stress activates G-protein-coupled receptors (GPCRs; ), phospholipase-Dα1 (PLDα1) interacts with activated Gα subunit (); PLD hydrolyzes membrane lipids to generate phosphatidic acid (PA). PA binds to MAP65-1, resulting into microtubule bundling and polymerization which helps in salt tolerance () it also activates MPK6, which further phosphorylates SOS1 resulting into activation of SOS pathway (). PA may interact with NDL1, interactor of Gβγ dimer and possible downstream regulator of microtubules. ABA production during cold and drought stress results into steeply oblique and disrupted microtubules, respectively, (; ). Solid lines depicts confirmed interactions, dotted line depicts hypothesized interactions
